Drug: Agglomerative substance of Bamboo
KEGG drug D09162

[Properties]
  Source: Bambusa textilis

[Efficacy]
  Expectorant, Sedative

[Classification]
  Risk category of Japanese OTC drugs > Third-class OTC drugs > Crude drugs > Bamboo tabasheer
  Crude drugs > Monocot plants > Poaceae (grass family)

[Comment]
  Poaceae (grass family) Bambusa agglomerative substance (dried)

[Cross-references]
  PubChem: 96025842
